Complex: Irs1-Grb2-Ptpn1 complex
Species: Rattus norvegicus
Database: CORUM
Description: The authors suggest that PTP1B and GRB2 may influence the steady-state capacity of IRS-1 to function as a phosphotyrosine scaffold and possibly affect the balance of postreceptor insulin signaling.
Functions: protein dephosphorylation; insulin receptor signaling pathway
Purification: coimmunoprecipitation
Reference: PMID 10660596

Subunits (3):
- Irs1 (insulin receptor substrate 1): Insulin receptor substrate 1
- Ptpn1 (protein tyrosine phosphatase, non-receptor type 1): Tyrosine-protein phosphatase non-receptor type 1
- Grb2 (growth factor receptor bound protein 2): Growth factor receptor-bound protein 2
